prostaglandin A1
organism not stated, Comparative Toxicogenomics Database, MeSH C100573

Interactions in context:
- prostaglandin A1 analog inhibits the reaction [[TNF protein co-treated with IL1B protein] results in increased expression of NOS2 protein] (PMID 19800325)
- prostaglandin A1 analog inhibits the reaction [[TNF protein co-treated with IL1B protein] results in increased expression of PTGS2 protein] (PMID 19800325)
- prostaglandin A1 analog promotes the reaction [[TNF protein co-treated with IL1B protein] results in increased expression of PTGS2 protein] (PMID 19800325)
- prostaglandin A1 inhibits the reaction [[TNF protein co-treated with IL1B protein] results in increased expression of NOS2 protein] (PMID 19800325)
- prostaglandin A1 inhibits the reaction [[TNF protein co-treated with IL1B protein] results in increased expression of PTGS2 protein] (PMID 19800325)
- prostaglandin A1 promotes the reaction [[TNF protein co-treated with IL1B protein] results in increased expression of PTGS2 protein] (PMID 19800325)
